MNXR198407: (E)-4-hydroxy-3-methylbut-2-en-1-yl diphosphate reductase

Reaction: (2E)-4-hydroxy-3-methylbut-2-enyl diphosphate + NAD(P)H = NAD(P) + isopentenyl diphosphate + H2O
Not balanced or not checked.
Compounds:
- (2E)-4-hydroxy-3-methylbut-2-enyl diphosphate (MNXM1370498; chebi:128753), C5H9O8P2, charge -3, SMILES C/C(=C\COP(=O)([O-])OP(=O)([O-])[O-])CO
- NAD(P)H (MNXM162231; metacycM:NADH-P-OR-NOP), C21H26N7O14P2*, charge -2, SMILES [*]O[C@@H]1[C@H](O)[C@@H](COP(=O)([O-])OP(=O)([O-])OC[C@H]2O[C@@H](N3C=CCC(C(N)=O)=C3)[C@H](O)[C@@H]2O)O[C@H]1N1C=NC2=C1N=CN=C2N
- NAD(P) (MNXM137; metacycM:NAD-P-OR-NOP), C21H25N7O14P2*, charge -1, SMILES [*]O[C@@H]1[C@H](O)[C@@H](COP(=O)([O-])OP(=O)([O-])OC[C@H]2O[C@@H]([N+]3=CC=CC(C(N)=O)=C3)[C@H](O)[C@@H]2O)O[C@H]1N1C=NC2=C(N)N=CN=C21
- isopentenyl diphosphate (MNXM83; chebi:128769), C5H9O7P2, charge -3, SMILES C=C(C)CCOP(=O)([O-])OP(=O)([O-])[O-]
- H2O (WATER; mnx:WATER), H2O, charge 0, SMILES [H]O[H]
EC numbers: 1.17.1.2 (Transferred entry: 1.17.7.4)

The same reaction in each source database:
- ModelSEED rxn19954 ((E)-4-hydroxy-3-methylbut-2-en-1-yl diphosphate reductase; 4-hydroxy-3-methylbut-2-enyl diphosphate reductase; HMBPP reductase; ISPH2-RXN.c; IspH; LytB; LytB/IspH; isopentenyl-diphosphate:NAD(P)+ oxidoreductase; isopentenyl-diphosphate:NADP+ oxidoreductase): H2O + Isopentenyldiphosphate + NAD-P-OR-NOP = H+ + 1-Hydroxy-2-methyl-2-butenyl 4-diphosphate + NADH-P-OR-NOP
- ModelSEED rxn19955 ((E)-4-hydroxy-3-methylbut-2-en-1-yl diphosphate reductase; 4-hydroxy-3-methylbut-2-enyl diphosphate reductase; HMBPP reductase; ISPH2-RXN.d; IspH; LytB; LytB/IspH; isopentenyl-diphosphate:NAD(P)+ oxidoreductase; isopentenyl-diphosphate:NADP+ oxidoreductase): H2O + Isopentenyldiphosphate + NAD-P-OR-NOP = H+ + 1-Hydroxy-2-methyl-2-butenyl 4-diphosphate + NADH-P-OR-NOP
